Reaction: di-trans,poly-cis-Undecaprenyl diphosphate + H2O = di-trans,poly-cis-Undecaprenyl phosphate + 2 H(+) + phosphate
Mass and charge balanced.
Compounds:
- di-trans,poly-cis-Undecaprenyl diphosphate (MNXM1364682; keggC:C04574), C55H92O7P2, charge 0, SMILES CC(C)=CCC/C(C)=C/CC/C(C)=C/CC/C(C)=C\CC/C(C)=C\CC/C(C)=C\CC/C(C)=C\CC/C(C)=C\CC/C(C)=C\CC/C(C)=C\CC/C(C)=C\COP(=O)(O)OP(=O)(O)O
- H2O (WATER; mnx:WATER), H2O, charge 0, SMILES [H]O[H]
- di-trans,poly-cis-Undecaprenyl phosphate (MNXM1372531; keggC:C17556), C55H91O4P, charge 0, SMILES CC(C)=CCC/C(C)=C/CC/C(C)=C/CC/C(C)=C\CC/C(C)=C\CC/C(C)=C\CC/C(C)=C\CC/C(C)=C\CC/C(C)=C\CC/C(C)=C\CC/C(C)=C\COP(=O)(O)O
- H(+) (MNXM1; mnx:PROTON), H, charge 1, SMILES [H+]
- phosphate (MNXM9; chebi:43474), HO4P, charge -2, SMILES [H]OP(=O)([O-])[O-]

The same reaction in each source database:
- KEGG: di-trans,poly-cis-Undecaprenyl diphosphate + H2O <=> di-trans,poly-cis-Undecaprenyl phosphate + Orthophosphate

Names: undecaprenyl-diphosphate phosphohydrolase; undecaprenyl-diphosphate phosphatase
EC numbers: 3.6.1.27 (undecaprenyl-diphosphate phosphatase)
Source identifiers: KEGG R05627
MetaNetX MNXR195871
